Ortholog: cell cycle regulator
KEGG ortholog K02627
Symbol: PDS1

## Pathways
Cell cycle - yeast (map04111)
Meiosis - yeast (map04113)

## Genes in model organisms
Saccharomyces cerevisiae (budding yeast): PDS1

## References
Ciosk R et al. An ESP1/PDS1 complex regulates loss of sister chromatid cohesion at the metaphase to anaphase transition in yeast. Cell 93:1067-76 (1998) PMID:9635435
